MNXR131882: non-specific serine/threonine protein kinase

Reaction: p65 + ATP = p65 phosphorylated + ADP
Not balanced or not checked.
Compounds:
- p65 (MNXM168821; sabiorkM:28603), C14H15Cl3N4O2, charge 0, SMILES CC1=C(OCCCOC2=C(Cl)C=C(Cl)C(Cl)=C2)C(=N)NC(=N)N1
- ATP (MNXM3; chebi:30616), C10H12N5O13P3, charge -4, SMILES NC1=NC=NC2=C1N=CN2[C@@H]1O[C@H](COP(=O)([O-])OP(=O)([O-])OP(=O)([O-])[O-])[C@@H](O)[C@H]1O
- p65 phosphorylated (MNXM168822; sabiorkM:28602)
- ADP (MNXM40333; chebi:456216), C10H12N5O10P2, charge -3, SMILES NC1=NC=NC2=C1N=CN2[C@@H]1O[C@H](COP(=O)([O-])OP(=O)([O-])[O-])[C@@H](O)[C@H]1O
EC numbers: 2.7.11.1 (non-specific serine/threonine protein kinase); 2.7.11.10 (IkappaB kinase); 2.7.11.11 (cAMP-dependent protein kinase)

The same reaction in each source database:
- SABIO-RK 13250: ATP + p65 = ADP + p65 phosphorylated
